Organism: Homo sapiens
Assembly: Heterodimer

Components:
SNX1 (Sorting nexin-1, UniProt Q13596), 1 copy
SNX5 (Sorting nexin-5, UniProt Q9Y5X3), 1 copy

PDB structures: 8ABQ, 8A1G
Evidence: physical interaction evidence used in manual assertion (ECO:0000353); intact:EBI-8100098
References: PMID 37089068, PMID 38033809, PMID 37322239

Complex: SNX1-SNX5 sorting nexin complex
Complex Portal accession: CPX-8823
Also called: ESCPE-1 complex; SNX-BAR sorting complex for promoting exit 1

Coat complex which is essential for shaping and maintaining endosomal membranes and regulating intracellular trafficking of cargo proteins by self-assembling into helical arrays on the membrane to stabilize and expand the local membrane curvature underlying endosomal tubule formation. Interacts with the Retromer complex (CPX-7842/CPX-7843), promoting tubulation from phosphatidylinositol 3-phosphate (PI3P)-positive endosomes which facilitates the specific transport of retromer-associated cargoes.

Properties: The heterodimer forms an antiparallel dimer of three-helix bundles with a curvature that would fit a circle with a diameter of approximately 32 nm. The C-terminal BAR domain (IPR015404) of both proteins is required for sensing and generating membrane curvature.

Gene Ontology: retromer, tubulation complex (GO:0030905); endosome membrane tubulation (GO:0097750); endosome membrane (GO:0010008); retrograde transport, endosome to Golgi (GO:0042147); phosphatidylinositol-3-phosphate binding (GO:0032266)